Automatic matches of the figure's words to Homo sapiens gene names (unchecked): GRIN1, GRIN2C, GRIN2B, GRIN3A, GRIN2D, GRIN2A, NOS1, NONO, GRIN3B, DLG4

Caption: Model of signaling pathway whereby nNOS acts through peroxynitrite to trigger hippocampal ER stress and oxidative damage in PTZ-kindled epileptic conditions. PTZ kindling stimulates NMDA receptor which leads to nNOS activation and mitochondrial superoxide anion production. nNOS-derived NO rapidly reacts with superoxide anion and produces large amount of peroxynitrite. This PTZ kindling-induced peroxynitrite is neurotoxic and it disrupts redox homeostasis and damages the mitochondria and causes ER stress in the hippocampus.
Paper: Neuronal Nitric Oxide Synthase Contributes to PTZ Kindling Epilepsy-Induced Hippocampal Endoplasmic Reticulum Stress and Oxidative Damage. Xinjian Zhu, et al. Front Cell Neurosci. 2017;11:377. PMC5712337, F8
Pathway figure: Signaling pathway whereby nNOS acts through peroxynitrite to trigger hippocampal ER stress and oxidative damage in PTZ-kindled epileptic conditions
